Organism: Homo sapiens
Modification: cleavage

Substrates and sites (the sources may list a subunit or partner of the modifying enzyme):
1. CCK: Gly104 [HPRD; PMID 12479974, 9275097]
2. GAST: Gly93 [HPRD; PMID 9369230]
3. INS: Arg55 [HPRD; PMID 10966857, 7477119]; Arg89 [HPRD; PMID 10966857, 7477119]

Enzyme: CPE
Protein name: Carboxypeptidase E